Organism: Homo sapiens
Source: PhosphoSitePlus disease-associated sites

Proteins with increased modification (1):
- TOP1 (DNA topoisomerase I): S506-p increased; PMID 26248194

Disease: non-small cell lung adenocarcinoma, surrounding tissue
